cystathionine beta-synthase methylcysteine synthase; beta-thionase; serine sulfhydrase (PA0399)

Organism: Pseudomonas aeruginosa PAO1
Location: Cytoplasmic
General function: cysteine biosynthetic process from serine
Specific function: adenyl nucleotide binding

Reactions:
L-homocysteine + L-serine => L-cystathionine + H2O

Gene Ontology:
Function: adenyl nucleotide binding
Process: cysteine biosynthetic process from serine